Organism: Homo sapiens
Source: CORUM
Cell line: JY lymphoblastoid cells
Purification: two hybrid; coimmunoprecipitation
Reference: PMID 9442085

Subunits (2):
- RACK1 (receptor for activated C kinase 1): Small ribosomal subunit protein RACK1
- ITGB2 (integrin subunit beta 2): Integrin beta-2

Complex: ITGB2-RACK1 complex
The integrin beta subunit cytoplasmic domains are important for activation-dependent cell adhesion and adhesion-dependent signaling events. An interaction between integrin beta subunit cytoplasmic domain and Rack1, a Trp-Asp (WD) repeat protein that bind activated protein kinase C, has been shown. The Rack1-binding site on integrin beta 2 subunit resides within a conserved, membrane-proximal region. Rack1 co-immunoprecipitates with at least two different beta integrins, beta 1 integrins in 293T cells and beta 2 integrins in JY lymphoblastoid cells. The findings suggest that Rack1 may link protein kinase C directly to integrins and participate in the regulation of integrin functions.
Functions: protein kinase C binding; regulation of integrin-mediated signaling pathway
